Pathway figure: The transcriptional regulation of bim expression by prosurvival signalling pathways in sympathetic neurons
Paper: The MEK-ERK pathway negatively regulates bim expression through the 3' UTR in sympathetic neurons. Rosie Hughes, et al. BMC Neurosci. 2011;12:69-69. PMC3146425, F7

Caption: Model of the transcriptional regulation of bim expression by prosurvival signalling pathways in sympathetic neurons. The MEK-ERK pathway negatively regulates bim expression at the level of transcription via the 3' UTR by an unknown mechanism. PI3-K-Akt signalling inhibits FOXO transcription factors which can bind to two conserved FOXO sites in the bim promoter [,]. Both prosurvival pathways are activated following the binding of NGF to TrkA and act independently of each other to reduce bim mRNA levels.
